GFER
Organism: Homo sapiens
Identifier: P55789
Protein name: FAD-linked sulfhydryl oxidase ALR

Regulation collected from pathway and interaction resources:
- Signalling regulators without a cited paper, each activates GFER: CFTR [Wang]
- Signalling regulators without a cited paper, each inhibits GFER: HNF4A [Wang]
- CEBPB (CCAAT/enhancer-binding protein beta) represses transcription of GFER [DoRothEA-A, HTRI, HTRIdb, SIGNOR, TRRUST, DoRothEA confidence A; PMID 20382118, 20690902]
- FOXA2 (Hepatocyte nuclear factor 3-beta) induces transcription of GFER [Pavlidis2021, TRRUST, DoRothEA confidence D; PMID 20382118]
- HNF4A (Hepatocyte nuclear factor 4-alpha) represses transcription of GFER [DoRothEA-A, HTRI, HTRIdb, JASPAR, PAZAR, SIGNOR, TRRUST, DoRothEA confidence A; PMID 18513187]
- SP1 (Transcription factor Sp1) induces transcription of GFER [DoRothEA-A, HTRI, HTRIdb, SIGNOR, TRRUST, DoRothEA confidence A; PMID 18513187]
- Small molecules without a cited paper, each acts on GFER: 2708 [CancerDrugsDB]
- Binding partners, no direction known: ASCC2 [HPRD, SPIKE; PMID 16169070]; BNIPL [HINT, HPRD, Lit-BM-17; PMID 12681488, 21988832]; COPS2 [HPRD, IntAct, SPIKE; PMID 15304329]; COPS5 [BioGRID, HINT, HPRD, IntAct, Lit-BM-17, SPIKE; PMID 15304329, 11709497, 14500725, 16713569]; COPS8 [IntAct, SPIKE; PMID 15304329]; GFER [HINT, HPRD, Lit-BM-17; PMID 11709497, 12180965, 14500725, 15304329, 20593814, 20816831]; GPS1 [IntAct, SPIKE; PMID 15304329]; HEBP1 [KEGG]; NFE2L2 [KEGG]

Intercellular roles and location: extracellular, intracellular, secreted